Reaction: ATP + 5-Hydroxy-L-lysine <-> ADP + 5-Phosphonooxy-L-lysine (SABIO-RK)

Homo sapiens: hydroxylysine kinase (EC 2.7.1.81), HYKK (A2RU49). Source: Molecular identification of hydroxylysine kinase and of ammoniophospholyases acting on 5-phosphohydroxy-L-lysine and phosphoethanolamine (PMID 22241472).
  - ATP + 5-Hydroxy-L-lysine => ADP + 5-Phosphonooxy-L-lysine; tissue kidney; recombinant; 30 °C; concentration(5-Hydroxy-L-lysine) 0 to 0.001 M, Km(5-Hydroxy-L-lysine) 0.00028 ± 4e-05 M, kcat/Km(5-Hydroxy-L-lysine) 1.2e+04 M^-1 s^-1, concentration(unknown compound) 0.0025 mg/ml, concentration(ATP) 0.002 M, Vmax 8.25e-05 ± 5.667e-06 mol s^-1 g^-1
  - 5-Hydroxy-L-lysine + ATP => ADP + 5-Phosphonooxy-L-lysine; tissue kidney; recombinant; 30 °C; concentration(5-Hydroxy-L-lysine) 0.0005 M, Vmax 8.8e-05 ± 3.333e-06 mol s^-1 g^-1, concentration(unknown compound) 0.0025 mg/ml, Km(ATP) 0.00081 ± 7e-05 M, kcat/Km(ATP) 5000 M^-1 s^-1, concentration(ATP) 0 to 0.0025 M